CCDC22: pathway-derived functional interactions
Reactome functional interaction network. Organism: Homo sapiens.

- CCDC22 acts on and is acted on by [catalysis, same complex, shared input] BTRC, CCNF, COMMD1, CUL1, CUL2, DCUN1D3, ELOB, ELOC, FBXL12, FBXL13, FBXL14, FBXL15, FBXL16, FBXL18, FBXL19, FBXL20, FBXL21P, FBXL22, FBXL3, FBXL4, FBXL5, FBXL7, FBXL8, FBXO10, FBXO11, FBXO15, FBXO17, FBXO2, FBXO21, FBXO22, FBXO27, FBXO30, FBXO31, FBXO32, FBXO4, FBXO40, FBXO41, FBXO44, FBXO6, FBXO7, FBXO9, FBXW10, FBXW11, FBXW12, FBXW2, FBXW4, FBXW5, FBXW7, FBXW8, FBXW9, LMO7, RBX1, SKP1, SKP2, VHL.
- CCDC22 is acted on by [catalysis, inhibition, same complex, shared input] DCUN1D1, EPAS1, HIF1A, HIF3A, NEDD8, UBE2M.
- CCDC22 is acted on by [catalysis] ADRM1, COPS2, COPS3, COPS4, COPS5, COPS6, COPS7A, COPS7B, COPS8, GPS1, PSMA1, PSMA2, PSMA3, PSMA4, PSMA5, PSMA6, PSMA7, PSMB1, PSMB2, PSMB3, PSMB4, PSMB5, PSMB6, PSMB7, PSMC1, PSMC2, PSMC3, PSMC4, PSMC5, PSMC6, PSMD1, PSMD11, PSMD12, PSMD13, PSMD14, PSMD2, PSMD3, PSMD6, PSMD7, PSMD8, SEM1.
- CCDC22 is functionally linked, without direction, to [catalysis, inhibition, same complex, shared input] RPS27A, UBA52, UBB, UBC.
- CCDC22 is functionally linked, without direction, to [catalysis, inhibition, shared input] UBE2D1, UBE2D2, UBE2D3.
- CCDC22 is functionally linked, without direction, to [same complex, same reaction, shared input] UBXN7.
- CCDC22 is functionally linked, without direction, to [same complex, shared input] ANKRD9, ASB1, ASB10, ASB11, ASB12, ASB13, ASB14, ASB15, ASB16, ASB17, ASB18, ASB2, ASB3, ASB4, ASB5, ASB6, ASB7, ASB8, ASB9, BTBD1, BTBD6, CISH, COP1, CUL3, CUL4A, CUL4B, CUL5, DCAF10, DCAF11, DCAF13, DCAF16, DCAF17, DCAF4, DCAF5, DCAF6, DCAF7, DCAF8, DDA1, DDB1, DDB2, DTL, ERCC8, FEM1A, FEM1B, FEM1C, GAN, KBTBD13, KBTBD6, KBTBD7, KBTBD8, KCTD6, KCTD7, KEAP1, KLHL11, KLHL13, KLHL2, KLHL20, KLHL21, KLHL22, KLHL25, KLHL3, KLHL41, KLHL42, KLHL5, KLHL9, LRR1, LRRC41, NEURL2, RBBP5, RBBP7, RNF7, SOCS2, SOCS3, SOCS5, SOCS6, SPSB1, SPSB2, SPSB3, SPSB4, TULP4, UBE2F, WDR5, WDTC1, WSB1, WSB2, ZBTB16.
- CCDC22 is functionally linked, without direction, to [shared input] CAND1.
- CCDC22 is inhibited by (-) [inhibition] MUL1.